# sbcDC

Organism: Escherichia coli K-12 MG1655
Source: RegulonDB 14.5
Location: 412607-416952, reverse strand
Promoter sequences: the transcription start is the capital letter

Genes in order:
1. sbcD (b0398): ATP-dependent structure-specific DNA nuclease - SbcD subunit
2. sbcC (b0397): ATP-dependent structure-specific DNA nuclease - SbcC subunit

Transcription units:
- sbcD, sbcC, from promoter sbcDp (sigma70), start -25 from sbcD, sequence tattgatttccgtggcgcagaaaaaagcaaatggcacatctgtttgggtataatcgcgccCatgctttttcgccagggaac; repressed by PhoB-phosphorylated. Weak evidence, PMID 17644583.
